Aminosalicylic Acids
Mus musculus, Comparative Toxicogenomics Database, MeSH D000636

Aminosalicylic Acids results in decreased activity of protein:
- Ptgs2 (PMID 20041722)

Interactions in context:
- Aminosalicylic Acids inhibits the reaction [[Lipopolysaccharides co-treated with IFNG protein] results in increased abundance of Nitric Oxide] (PMID 11529938)
- Aminosalicylic Acids inhibits the reaction [[Lipopolysaccharides co-treated with IFNG protein] results in increased expression of IL12B protein] (PMID 11529938)
